Reaction: 1,2-Diacyl-sn-glycerol(16:1(9Z)/16:0) + CDP-ethanolamine = Phosphatidylethanolamine(16:1(9Z)/16:0) + CMP
Not balanced or not checked.
Compounds:
- 1,2-Diacyl-sn-glycerol(16:1(9Z)/16:0) (MNXM1091520; biggM:12dgr1619Z160)
- CDP-ethanolamine (MNXM1103456; chebi:57876), C11H19N4O11P2, charge -1, SMILES NC1=NC(=O)N([C@@H]2O[C@H](COP(=O)([O-])OP(=O)([O-])OCC[NH3+])[C@@H](O)[C@H]2O)C=C1
- Phosphatidylethanolamine(16:1(9Z)/16:0) (MNXM1093856; biggM:pe1619Z160)
- CMP (MNXM1103302; chebi:60377), C9H12N3O8P, charge -2, SMILES NC1=NC(=O)N([C@@H]2O[C@H](COP(=O)([O-])[O-])[C@@H](O)[C@H]2O)C=C1

The same reaction in each source database:
- BiGG: CMP C9H12N3O8P + H+ + Phosphatidylethanolamine(16:1(9Z)/16:0) = CDPethanolamine C11H19N4O11P2 + 1,2-Diacyl-sn-glycerol(16:1(9Z)/16:0)

Names: CDP-ethanolamine: diacylglycerol ethanolamine phosphotransferase (16:1(9Z)/16:0)

Source identifiers: BiGG ETHAPT_HDE_PALM_c
MetaNetX MNXR156228
